CRYGB (Homo sapiens): relations recorded in Comparative Toxicogenomics Database
Pathway Commons computed the links between genes from records about chemicals. Many just mean that two genes share a chemical or a treatment in the cited papers.

CRYGB has its expression controlled by PPARA [PMID 19710929].
CRYGB is affected by benzo[a]pyrene [PMID 27901495]; pirinixic acid [PMID 19710929].